# LSM8
Organism: Homo sapiens

Complexes listed under this subunit:
1. HT_DM_Cluster81: LSM8, LSM3, LSM6, SART3, LSM2, LSM4 [Compleat; PMID 22036573]
2. LSm2-8 complex: LSM8, LSM3, LSM6, LSM7, LSM2, LSM5, LSM4 [CORUM; PMID 10523320]
3. U6 snRNP complex: LSM8, LSM3, LSM6, SART3, LSM7, LSM2, LSM5, LSM4 [Compleat, ComplexPortal; PMID 12032085, 18567812, 38467877, 32518066, 11720284, 28502770, 29367453, 14755292, 31476650]